pyruvate fermentation to propanoate I

Organisms with evidence: Escherichia coli str. K-12 substr. MG1655, Helicobacter pylori 26695, Fasciola hepatica, Propionibacterium freudenreichii subsp. shermanii, Chloroflexus aurantiacus, Metallosphaera sedula, Homo sapiens, Cereibacter sphaeroides, Propionibacterium freudenreichii, Arabidopsis thaliana, Methylorubrum extorquens AM1, Medicago sativa, Sus scrofa, Mytilus trossulus, Mycobacterium tuberculosis H37Rv, Triticum aestivum, Ascaris suum
Source: MetaCyc

Identifier: P108-PWY
Synonyms: succinate-propionate fermentation pathway; pyruvate fermentation to propionate I; succinate-propanoate fermentation pathway; pyruvic acid fermentation to propanoic acid I
Pathway class: Pyruvate Fermentation to Propanoate
Part of: L-glutamate degradation VIII (to propanoate)
Expected taxonomic range: Bacteria
Key reactions: methylmalonyl-CoA carboxyltransferase

Reactions in order:
1. a menaquinol [out] + fumarate <=> a menaquinone [out] + succinate (EC 1.3.5.1; R601-RXN)
   enzyme: fumarate reductase [Escherichia coli], encoded by frdA (b4154) + frdB (b4153) + frdC (b4152) + frdD (b4151); cofactors: a [2Fe-2S] iron-sulfur cluster, a [3Fe-4S] iron-sulfur cluster, a [4Fe-4S] iron-sulfur cluster, FAD; inhibited by malonate (competitive), pentachlorophenol (competitive), a ubiquinol analogue (competitive), a 2-alkyl-dinitrophenol derivative (competitive), oxaloacetate, 2-n-heptyl-4-hydroxyquinoline-N-oxide (noncompetitive), a 2-alkyl-dinitrophenol derivative (noncompetitive); located in inner membrane (sensu Gram-negative Bacteria), cytosol
   enzyme: fumarate reductase [Helicobacter pylori], encoded by frdC (HP_0193) + frdA (HP_0192) + frdB (HP_0191)
   follows step 7
2. propanoyl-CoA + succinate <=> propanoate + succinyl-CoA (EC 2.8.3.27; RXN0-268)
   enzyme: propionyl-CoA:succinate CoA transferase [Fasciola hepatica], encoded by ASCT (C6EUD4); located in mitochondrion
   enzyme: propionyl-CoA:succinate CoA transferase, gene not recorded (protein propanoyl-CoA:succinate CoA transferase)
   enzyme: propionyl-CoA:succinate CoA transferase [Escherichia coli], encoded by scpC (b2920); located in cytosol
3. succinyl-CoA <=> (R)-methylmalonyl-CoA (EC 5.4.99.2; METHYLMALONYL-COA-MUT-RXN)
   enzyme: methylmalonyl-CoA mutase [Propionibacterium freudenreichii], encoded by mutA (P11652) + mutB (P11653); cofactors: adenosylcobalamin
   enzyme: methylmalonyl-CoA mutase [Chloroflexus aurantiacus], encoded by Caur_2509 (A9WI24) + Caur_2508 (A9WI23)
   enzyme: methylmalonyl-CoA mutase [Metallosphaera sedula], encoded by Msed_0638 (A4YEG1) + Msed_2055 (A4YIE3); cofactors: adenosylcobalamin
   enzyme: methylmalonyl-CoA mutase [Homo sapiens], encoded by MUT (P22033); cofactors: adenosylcobalamin; located in mitochondrion
   enzyme: methylmalonyl-CoA mutase [Cereibacter sphaeroides], encoded by mcmA (RHOS4_07790)
   enzyme: methylmalonyl-CoA mutase, gene not recorded (protein methylmalonyl-CoA mutase subunit); cofactors: adenosylcobalamin
   enzyme: methylmalonyl-CoA mutase, gene not recorded
   enzyme: methylmalonyl-CoA mutase [Escherichia coli], encoded by scpA (b2917); cofactors: adenosylcobalamin; inhibited by Mn2+, Zn2+; located in cytosol
4. (R)-methylmalonyl-CoA <=> (S)-methylmalonyl-CoA (EC 5.1.99.1; METHYLMALONYL-COA-EPIM-RXN)
   enzyme: methylmalonyl-CoA epimerase [Chloroflexus aurantiacus], encoded by mcee (A9WGS0)
   enzyme: DL-methylmalonyl-CoA racemase, gene not recorded (protein methylmalonyl-CoA racemase subunit); activated by Co2+, Fe2+, succinyl-CoA (allosteric), Mn2+; inhibited by EDTA, acetyl-CoA, coenzyme A, Cd2+, Cu2+, glutaryl-CoA, malonyl-CoA, Zn2+, octanoyl-CoA, propanoyl-CoA, butanoyl-CoA
   enzyme: methylmalonyl-CoA epimerase [Cereibacter sphaeroides], encoded by epi (B8XVS7); cofactors: Co2+
   enzyme: methylmalonyl-CoA epimerase [Homo sapiens], encoded by MCEE (Q96PE7)
   enzyme: methylmalonyl CoA epimerase [Propionibacterium freudenreichii], encoded by GI:18042134 (Q8VQN0); cofactors: Co2+
   enzyme: methylmalonyl-CoA epimerase [Metallosphaera sedula], encoded by Msed_0639 (A4YEG2); cofactors: Mg2+, Ni2+, Co2+
   enzyme: methylmalonyl-CoA epimerase, gene not recorded
5. pyruvate + (S)-methylmalonyl-CoA <=> oxaloacetate + propanoyl-CoA (EC 2.1.3.1; 2.1.3.1-RXN)
   enzyme: methylmalonyl-CoA carboxyltransferase [Propionibacterium freudenreichii], encoded by mmdA (Q8GBW6) + PFREUD_18870 (Q70AC7) + bccp (P02904); cofactors: biotin, Co2+, Zn2+
6. oxaloacetate + NADH + H+ <=> (S)-malate + NAD+ (EC 1.1.1.37; MALATE-DEH-RXN)
   enzyme: malate dehydrogenase [Arabidopsis thaliana], encoded by AT5G09660 (At5g09660), AT1G53240 (At1g53240), AT2G22780 (At2g22780)
   enzyme: malate dehydrogenase (NAD-linked) [Methylobacterium extorquens], encoded by mdh (MexAM1_META1p1537)
   enzyme: malate dehydrogenase (NAD) [Arabidopsis thaliana], encoded by At3G47520 (At3g47520); located in chloroplast
   enzyme: malate dehydrogenase (NAD) [Medicago sativa], encoded by cMDH (O48905); located in cytosol
   enzyme: malate dehydrogenase [Sus scrofa], encoded by MDH1 (P11708)
   enzyme: malate dehydrogenase [Mytilus trossulus], encoded by cmdh (Q3S893)
   enzyme: malate dehydrogenase [Mycobacterium tuberculosis], encoded by mdh (Rv1240)
   enzyme: malate dehydrogenase [Homo sapiens], encoded by MDH1 (P40925)
   enzyme: malate dehydrogenase (NAD), gene not recorded
   enzyme: malate dehydrogenase [Triticum aestivum], encoded by cyMDH (A3KLL4); located in cytosol
   enzyme: malate dehydrogenase [Escherichia coli], encoded by mdh (b3236); located in membrane, cytosol
   enzyme: malate dehydrogenase, gene not recorded
   enzyme: malate dehydrogenase [Homo sapiens], encoded by MDH2 (P40926); located in mitochondrial lumen
7. (S)-malate <=> fumarate + H2O (EC 4.2.1.2; FUMHYDR-RXN)
   enzyme: fumarase [Helicobacter pylori], encoded by fumC (HP_1325)
   enzyme: fumarase B [Escherichia coli], encoded by fumB (b4122); inhibited by superoxide
   enzyme: fumarase [Escherichia coli], encoded by fumD (b1675), fumE (b2929); located in cytosol
   enzyme: fumarase, gene not recorded
   enzyme: fumarase [Arabidopsis thaliana], encoded by FUM2 (At5g50950); located in cytosol
   enzyme: fumarase [Ascaris suum], encoded by AY296131 (Q7Z1D9); inhibited by NAD+ (competitive), meso-tartrate (competitive), ATP (competitive)
   enzyme: fumarate hydratase [Homo sapiens], encoded by FH (P07954)
   enzyme: fumarase C [Escherichia coli], encoded by fumC (b1611); inhibited by citrate (competitive), tungstate (competitive); located in cytosol
   enzyme: fumarate hydratase, gene not recorded
   enzyme: fumarase A [Escherichia coli], encoded by fumA (b1612); cofactors: a [4Fe-4S] iron-sulfur cluster; inhibited by superoxide, 2-hydroxy-3-nitropropionate, Ag+, Cd2+, Zn2+, Hg2+
   enzyme: fumarase [Mycobacterium tuberculosis], encoded by fumC (Rv1098c)

Genes (41): frdA, frdB, frdC, frdD, ASCT, scpC, mutA, mutB, Caur_2509, Caur_2508, Msed_0638, Msed_2055, MUT, mcmA, scpA, mcee, epi, MCEE, GI:18042134, Msed_0639, mmdA, PFREUD_18870, bccp, AT5G09660, mdh, At3G47520, cMDH, MDH1, cmdh, AT1G53240, cyMDH, AT2G22780, MDH2, fumC, fumB, fumD, FUM2, AY296131, FH, fumE, fumA
